3-phosphoglycerate
Homo sapiens, Comparative Toxicogenomics Database, MeSH C005156

Effects on cell and tissue processes:
- [bisphenol AF affects carboxylic acid metabolic process] which results in increased abundance of 3-phosphoglycerate, in Hep G2 Cells (PMID 37094511)
- [[Cadmium Chloride results in increased abundance of Cadmium] which affects carboxylic acid metabolic process] which results in increased abundance of 3-phosphoglycerate, in THP-1 Cells, Macrophages (PMID 32917723)
- PPARG protein inhibits the reaction [[[Cadmium Chloride results in increased abundance of Cadmium] which affects carboxylic acid metabolic process] which results in increased abundance of 3-phosphoglycerate], in THP-1 Cells, Macrophages (PMID 32917723)
- [Ribavirin affects carboxylic acid metabolic process] which results in increased abundance of 3-phosphoglycerate, in Lung, Cell Line, Tumor (PMID 36529159)
- [Acetaminophen affects glucose metabolic process] which results in decreased abundance of 3-phosphoglycerate, in Hep G2 Cells (PMID 30552463)
- [ochratoxin A affects regulation of cellular metabolic process] which results in increased abundance of 3-phosphoglycerate, in Kidney Tubules, Proximal, Cell Line (PMID 30559759)
- [potassium bromate affects regulation of cellular metabolic process] which results in increased abundance of 3-phosphoglycerate, in Kidney Tubules, Proximal, Cell Line (PMID 30559759)
